Pathway: 1-deoxy-D-xylulose 5-phosphate biosynthesis
Organism: Prochlorococcus marinus (strain NATL1A)

Class: Metabolic intermediate biosynthesis

Sub-pathway: 1-deoxy-D-xylulose 5-phosphate from D-glyceraldehyde 3-phosphate and pyruvate
Step 1 of 1: 1-deoxy-D-xylulose-5-phosphate synthase, gene dxs (NATL1_09721), UniProt A2C220, EC 2.2.1.7
  D-glyceraldehyde 3-phosphate + pyruvate + H(+) = 1-deoxy-D-xylulose 5-phosphate + CO2 [RHEA:12605]
  Cofactors: Mg(2+), thiamine diphosphate
  Function: Catalyzes the acyloin condensation reaction between C atoms 2 and 3 of pyruvate and glyceraldehyde 3-phosphate to yield 1-deoxy-D-xylulose-5-phosphate (DXP).
  Evidence for the pathway: by sequence model
